Equation: L-altrarate = 5-dehydro-4-deoxy-D-glucarate + H2O
Left side:
- L-altrarate [L-altrarate(2−)]: CHEBI:37547; formula C6H8O8, charge -2; SMILES O=C([O-])[C@H](O)[C@H](O)[C@H](O)[C@@H](O)C(=O)[O-]
Right side:
- 5-dehydro-4-deoxy-D-glucarate [5-dehydro-4-deoxy-D-glucarate(2−)]: CHEBI:42819; formula C6H6O7, charge -2; SMILES O=C([O-])C(=O)C[C@H](O)[C@@H](O)C(=O)[O-]
- H2O [water]: CHEBI:15377; formula H2O, charge 0; SMILES O
Reaction SMILES (left to right): O=C([O-])[C@H](O)[C@H](O)[C@H](O)[C@@H](O)C(=O)[O-]>>O=C([O-])C(=O)C[C@H](O)[C@@H](O)C(=O)[O-].[H]O[H]
Status: approved, chemically balanced.

Enzymes curated in Swiss-Prot (1 proteins, 1 organisms):
- Salmonella typhimurium (strain LT2 / SGSC1412 / ATCC 700720): STM3697 (Q8ZL58; physiological direction left-to-right; experimental; PMID:17649980)

Literature: PMID:17649980

Enzyme classification: EC 4.2.1.156, L-talarate dehydratase
Gene Ontology function: GO:1990594 L-altrarate dehydratase activity
Cross-references: KEGG R11075; MetaCyc RXN-16224
Rhea entry RHEA:44028.
